Relations of Homo sapiens P4HA2 in Comparative Toxicogenomics Database, through Pathway Commons
This database curates links between chemicals and genes. Its gene-to-gene pairs are inferred by rule, often only because both genes are linked to the same chemical, so the cited papers may not show a direct effect.

P4HA2 has its expression controlled by HIF1A [PMID 23423382]; NOG [PMID 27188386]; TGFB1 [PMID 30165855].
P4HA2 is affected by 1,10-phenanthroline [PMID 19502547]; 17beta-estradiol [PMID 19619570, 30165855]; 2,3,7,8-tetrachlorodibenzodioxine [PMID 17942748, 19619570, 27562557]; 4,4'-sulfonyldiphenol [PMID 31945527, 34186270]; 5-aza-2'-deoxycytidine [PMID 19194470, 23300844]; 5-chloro-7-iodoquinolin-8-ol [PMID 19502547]; Bisphenol B [PMID 34186270]; CGP 52608 [PMID 28238834]; Delta(9)-tetrahydrocannabinol [PMID 29691375]; L-ascorbic acid [PMID 19197388]; Zinc deficiency [PMID 18593933]; acrylamide [PMID 32763439]; aflatoxin B1 [PMID 21641981]; all-trans-retinoic acid [PMID 17138961]; atrazine [PMID 22378314]; benzo[a]pyrene [PMID 22316170, 27901495]; bis(2-ethylhexyl) phthalate [PMID 31163220]; bisphenol A [PMID 21786754, 30903817, 34186270, 37567409]; bisphenol F [PMID 34186270]; cadmium dichloride [PMID 26472689]; cisplatin [PMID 23300844, 27392435]; cobalt dichloride [PMID 19320972, 19376846, 22202117, 24386269]; cyclosporin A [PMID 20106945, 25562108]; cytarabine [PMID 21198554]; dexamethasone [PMID 25047013].
P4HA2 is affected by diclofenac [PMID 17379860]; dioxygen [PMID 19502547, 20880076, 23423382, 26516004]; dorsomorphin [PMID 27188386]; entinostat [PMID 26272509, 27188386]; ethanol [PMID 23378141, 28986285]; folic acid [PMID 23378141]; ivermectin [PMID 32959892]; lead(0) [PMID 28903495]; nickel sulfate [PMID 17382205]; oxaliplatin [PMID 17762391]; paracetamol [PMID 22230336, 29067470]; perfluorooctanoic acid [PMID 23427857, 26879310]; phenylmercury acetate [PMID 27188386]; sodium arsenite [PMID 24516582, 29361514, 37682722]; sunitinib [PMID 31533062]; temozolomide [PMID 31758290]; thifluzamide [PMID 33512557]; trichostatin A [PMID 24935251, 26272509, 27188386]; valproic acid [PMID 23179753, 24383497, 25979313, 26272509, 27188386, 28001369 and 1 more]; zinc dichloride [PMID 22202117]; zoledronic acid [PMID 24714768].
P4HA2 is in a complex with RORA.